ModelSEED biochemistry: reactions without an EC number (Primary Database) (part 10 of 108)

21104 reactions.

7 H+ + Reduced-hydrogenase-3 <=> H2 + Oxidized-hydrogenase-3
  hydrogenase, rxn22735; MetaCyc RXN-12275; not balanced as written (CI:-5)
7 H+ + Reduced-hydrogenase-3 <=> H2 + Oxidized-hydrogenase-3
  hydrogenase, rxn22736; MetaCyc RXN-12275; not balanced as written (CI:-5); obsolete duplicate of rxn22735
FADH2 + 2,5-Dichlorohydroquinone => FAD + 2 H+ + 2,5-DCHQ
  RXN-12312.c, rxn22770; dG'0 -20.2 +/- 2.1 kcal/mol (dGPredictor); MetaCyc RXN-12312; not balanced as written (CI:2)
H+ + FADH2 + 5-chlorohydroxyquinone => FAD + 5-Chloro-1,2,4-trihydroxybenzene
  RXN-12313.c, rxn22771; MetaCyc RXN-12313
Adenosine + Chorismate + UNKNOWN <=> 6-amino-6-deoxyfutalosine
  RXN-12345.c, rxn22790; MetaCyc RXN-12345; not balanced as written (CPDFORMERROR)
S-Adenosyl-L-methionine + 1,2-Diacyl-sn-glycerol <=> H+ + 5-Methylthioadenosine + Diacylglycerolhomoserines
  RXN-12347.c, rxn22792; MetaCyc RXN-12347
S-Adenosyl-L-methionine + 1,2-Diacyl-sn-glycerol <=> H+ + 5-Methylthioadenosine + Diacylglycerolhomoserines
  RXN-12347.e, rxn22793; MetaCyc RXN-12347; obsolete duplicate of rxn22792
6'-hydroxyferuloyl-CoA => CoA + Scopoletin
  RXN-12350.c, rxn22796; MetaCyc RXN-12350; also called RXN4FS-6
H2O + 7,8-dihydroneopterin 2',3'-cyclic phosphate => H+ + 7,8-dihydro-D-neopterin 2'-phosphate
  RXN-12357.c, rxn22816; KEGG R10345; MetaCyc RXN-12357; Rhea 35803, 35804, 35805, 35806; also called 7,8-dihydroneopterin 2',3'-cyclic phosphate 2'-phosphodiesterase
Tyrosol + UDP-GLUCOSE <=> UDP + H+ + Salidroside
  RXN-12370.c, rxn22830; dG'0 -3.6 +/- 0.5 kcal/mol (eQuilibrator); MetaCyc RXN-12370
S-Adenosyl-L-methionine + tRNA-Containing-N2-Methylguanine-10 <=> S-Adenosyl-homocysteine + H+ + tRNA-Containing-N2-dimethylguanine-10
  tRNA (N2-methylguanine10-N2)-methyltransferase, rxn22831; MetaCyc RXN-12372; also called S-adenosyl-L-methionine:tRNA (guanine10-N2)-dimethyltransferase
1-16:0-2-18:2-phosphatidylcholine <=> 2 H+ + 1-16:0-2-18:3-phosphatidylcholine
  RXN-8361.c, rxn22857; dG'0 2.0 +/- 0.5 kcal/mol (eQuilibrator); MetaCyc RXN-8361; not balanced as written (CI:2)
2 O2 + Lycopene => 2 pseudoionone + 4,9-dimethyldodeca-2,4,6,8,10-pentaene-1,12-dial
  RXN-12394.c, rxn22863; MetaCyc RXN-12394
2 O2 + Lycopene => Geranial + pseudoionone + (2E,4E,6E,8E,10E,12E)-2,6,11-trimethyltetradeca-2,4,6,8,10,12-hexaenedial
  RXN-12395.c, rxn22864; MetaCyc RXN-12395
2 O2 + Lycopene => Sulcatone + pseudoionone + (2E,4E,6E,8E,10E,12E,14E)-4,8,13-trimethylhexadeca-2,4,6,8,10,12,14-heptaenedial
  RXN-12396.c, rxn22865; MetaCyc RXN-12396
S-Adenosyl-L-methionine + TDP-N-monodesmethyl-D-forosamine <=> S-Adenosyl-homocysteine + H+ + dTDP-D-forosamine
  S-adenosyl-L-methionine-dependent TDP-N-monodesmethyl-D-forosamine 4-N-methyltransferase, rxn22873; MetaCyc RXN-12408; Rhea 49156, 49157, 49158, 49159; also called S-adenosyl-L-methionine-dependent dTDP-N-monodesmethyl-D-forosamine 4-N-methyltransferase
S-Adenosyl-L-methionine + dTDP-4-amino-2,3,4,6-tetradeoxy-D-glucose <=> S-Adenosyl-homocysteine + H+ + TDP-N-monodesmethyl-D-forosamine
  S-adenosyl-L-methionine-dependent dTDP-4-amino-2,3,4,6-tetradeoxy-D-glucose 4-N-methyltransferase, rxn22874; MetaCyc RXN-12409; Rhea 49152, 49153, 49154, 49155
UDP-galactose + Xyloglucans-Xylose <=> UDP + Xyloglucans-Galactose-2
  RXN-12416.c, rxn22882; MetaCyc RXN-12416; not balanced as written (MI:C:-1/H:-3|CI:-1)
UDP-galactose + Xyloglucans-Galactose-2 <=> UDP + H+ + Xyloglucans-Galactose-23
  RXN-12417.c, rxn22883; MetaCyc RXN-12417; not balanced as written (MI:C:-1/H:-2)
UDP-galactose + Xyloglucans-Galactose-2 <=> UDP + H+ + Xyloglucans-Galactose-23
  RXN-12417.g, rxn22884; MetaCyc RXN-12417; not balanced as written (MI:C:-1/H:-2); obsolete duplicate of rxn22883
UDP-galactose + Xyloglucans-Galactose-3 <=> UDP + Xyloglucans-Galactose-23
  RXN-12418.c, rxn22885; MetaCyc RXN-12418; not balanced as written (MI:C:-1/H:-3|CI:-1)
NAD + 7(8) 7'(8')-tetrahydrojusticidin B <=> NADH + H+ + 7(8)-dihydrojusticidin B
  RXN-12452.c, rxn22915; MetaCyc RXN-12452
NAD + 7(8)-dihydrojusticidin B <=> NADH + H+ + Justicidin B
  RXN-12453.c, rxn22916; MetaCyc RXN-12453
Ethanol + Cytochromes-C-Oxidized <=> 2 H+ + Acetaldehyde + Cytochromes-C-Reduced
  RXN-12491.c, rxn22945; MetaCyc RXN-12491; not balanced as written (CI:1)
O2 + H+ + Theophylline + NADH-P-OR-NOP <=> H2O + Formaldehyde + 1-Methylxanthine + NAD-P-OR-NOP
  RXN-12512.c, rxn22958; MetaCyc RXN-12512, RXN-13110
H+ + Phosphonoacetaldehyde + Aminated-Amine-Donors <=> Ciliatine + Deaminated-Amine-Donors
  phosphonoacetaldehyde transaminase, rxn22969; MetaCyc RXN-12524; not balanced as written (CI:-1)
3 O2 + 3 2-Oxoglutarate + L-Arginine + 3 H+ => 3 H2O + 7 CO2 + Succinate + 1-Pyrroline-5-carboxylate + 2 Ethylene + Guanidine
  ethylene forming enzyme, rxn22979; MetaCyc RXN-12535
L-hydroxyarginine => H2O + H+ + 1-Pyrroline-5-carboxylate + Guanidine
  L-hydroxyarginine lyase, rxn22980; MetaCyc RXN-12536; Rhea 31527, 31528, 31529, 31530
O2 + 2-Oxoglutarate + L-Arginine => CO2 + Succinate + L-hydroxyarginine
  L-arginine,2-oxoglutarate:oxygen oxidoreductase (succinate-forming), rxn22981; MetaCyc RXN-12537; Rhea 31531, 31532, 31533, 31534; also called 2-oxoglutarate/L-arginine monooxygenase/decarboxylase (succinate-forming); EFE; ethylene-forming enzyme
4-methylthio 2-oxobutyrate + Hydrogen oxide => 2 CO2 + MTTL + Ethylene
  RXN-12539.c, rxn22982; MetaCyc RXN-12539; not balanced as written (CI:1)
H2O2 + H+ + Fe+2 <=> H2O + Fe+3 + Hydrogen oxide
  Fenton reaction, rxn22983; MetaCyc RXN-12540
2 O2- + 2 Fe+3 => 2 O2 + 2 Fe+2
  RXN-12541.c, rxn22984; MetaCyc RXN-12541
Aporhodopsins + Retinal-IRBPs <=> H2O + IRBPs + Rhodopsins
  RXN-12546.c, rxn22989; MetaCyc RXN-12546; not balanced as written (CPDFORMERROR)
Retinol + Cellular-Retinol-Binding-Proteins <=> CRPB-all-trans-Retinol
  RXN-12548.c, rxn22990; MetaCyc RXN-12548; not balanced as written (CPDFORMERROR)
Retinol + Retinol-Binding-Proteins <=> RPB-Retinol
  RXN-12549.c, rxn22991; MetaCyc RXN-12549; not balanced as written (CPDFORMERROR)
hn + Rhodopsins <=> Metarhodopsins-II
  RXN-12552.c, rxn22994; MetaCyc RXN-12552
H2O + Metarhodopsins-II <=> Retinal + Aporhodopsins
  RXN-12553.c, rxn22995; MetaCyc RXN-12553
11-cis-Retinol + Retinaldehyde-binding-proteins <=> 11C-Retinol-RALBPs
  RXN-12555.c, rxn22998; MetaCyc RXN-12555; not balanced as written (CPDFORMERROR)
11C-Retinal-RALBPs <=> 11-cis-Retinal + Retinaldehyde-binding-proteins
  RXN-12556.c, rxn22999; MetaCyc RXN-12556; not balanced as written (CPDFORMERROR)
11-cis-Retinal + IRBPs <=> Retinal-IRBPs
  interphotoreceptor retinoid-binding protein, rxn23015; MetaCyc RXN-12578; not balanced as written (CPDFORMERROR)
2 H+ + Persulfurated-L-cysteine-desulfurases + Sulfur-Acceptors <=> L-Cysteine-Desulfurases + Sulfurated-Sulfur-Acceptors
  RXN-12587.c, rxn23022; MetaCyc RXN-12587; not balanced as written (CI:-1)
Justicidin B => (+)-secoisolariciresinol
  RXN-12591.c, rxn23025; MetaCyc RXN-12591; not balanced as written (MI:C:1/H:-10)
H+ + 4-Hydroxybutyryl-CoA + NADH-P-OR-NOP <=> CoA + 4-hydroxybutanal + NAD-P-OR-NOP
  4-hydroxybutyryl-CoA reductase, rxn23026; MetaCyc RXN-12594
4-(5,5-dimethylcyclohex-1-en-1-yl)-cyclohex-1-ene-1-carboxylic acid => (4S)-4-(5,5-dimethylcyclohex-1-en-1-yl)-4-hydroxycyclohex-1-ene-1-carboxylic acid
  RXN-12606.c, rxn23039; MetaCyc RXN-12606; not balanced as written (MI:O:1)
4-(5,5-dimethylcyclohex-1-en-1-yl)-cyclohex-1-ene-1-carboxylic acid => -4-(6-hydroxy-5,5-dimethylcyclohex-1-en-1-yl)cyclohex-1-ene-1-carboxylic acid
  RXN-12607.c, rxn23040; MetaCyc RXN-12607; not balanced as written (MI:O:1)
Acceptor + 4-(5,5-dimethylcyclohex-1-en-1-yl)-cyclohex-1-ene-1-carboxylic acid <=> 4-(5,5-dimethylcyclohex-1-en-1-yl)cyclohexa-1,3-diene-1-carboxylic acid + Donor-H2
  RXN-12608.c, rxn23041; MetaCyc RXN-12608; not balanced as written (CPDFORMERROR)
H+ + Adenylated-ThiS-Proteins + Persulfurated-L-cysteine-desulfurases <=> AMP + L-Cysteine-Desulfurases + Thiocarboxyadenylated-ThiS-Proteins
  RXN-12621.c, rxn23050; MetaCyc RXN-12621; not balanced as written (CI:-2)
1-butenesulfenate <=> (Z)-butanethiol-S-oxide
  RXN-12633.c, rxn23063; MetaCyc RXN-12633; Rhea 69344, 69345, 69346, 69347
H2O + DMAPP => PPi + methylbutenol
  RXN-12646.c, rxn23076; MetaCyc RXN-12646
e- + Oxidized-Plastocyanins <=> Plastocyanin-Reduced
  RXN-12647.c, rxn23077; MetaCyc RXN-12647; not balanced as written (MI:R:-1|CI:-1)
2 H+ + Plastoquinone A + 2 e- <=> Plastoquinol-9
  RXN-12648.c, rxn23078; MetaCyc RXN-12648, RXN-15447; not balanced as written (MI:R:-2|CI:-2)
neopentalenolactone F <=> neopentalenoketolactone
  RXN-12664.c, rxn23092; MetaCyc RXN-12664
H2O + NAD + (2E)-Octenoyl-CoA <=> NADH + H+ + 3-Oxooctanoyl-CoA
  RXN-12670.c, rxn23095; dG'0 5.8 +/- 0.3 kcal/mol (eQuilibrator); MetaCyc RXN-12670
H2O + Chrysanthemyl diphosphate => PPi + Chrysanthemic acid
  RXN-12676.c, rxn23096; MetaCyc RXN-12676; not balanced as written (MI:H:-3/O:1|CI:-1)
12-OPDA => (S)-pyrethrolone
  RXN-12677.c, rxn23097; MetaCyc RXN-12677; not balanced as written (MI:C:-7/H:-13/O:-1|CI:1)
H2O + Pyrethrin I => H+ + Chrysanthemic acid + (S)-pyrethrolone
  RXN-12678.c, rxn23098; dG'0 -7.2 +/- 0.6 kcal/mol (eQuilibrator); MetaCyc RXN-12678, RXN-13467
H+ + Se-Methylselenomethionine => CO2 + DMSeP-amine
  RXN-12731.c, rxn23137; MetaCyc RXN-12731
H2O + O2 + DMSeP-amine <=> NH3 + H2O2 + 3-dimethylselenopropionaldehyde
  RXN-12732.c, rxn23138; MetaCyc RXN-12732
(6S)-6-beta-Hydroxy-1,4,5,6-tetrahydronicotinamide-adenine dinucleotide => H2O + NADH
  RXN-12753.c, rxn23156; MetaCyc RXN-12753; Rhea 57364, 57365, 57366, 57367
(6R)-6-beta-hydroxy-1,4,5,6-tetrahydronicotinamide-adenine dinucleotide => H2O + NADH
  RXN-12754.c, rxn23157; MetaCyc RXN-12754; Rhea 57360, 57361, 57362, 57363
O2 + Arachidonate + Donor-H2 <=> 2 H2O + Eicosapentaenoic acid + Acceptor
  RXN-12755.c, rxn23158; MetaCyc RXN-12755; not balanced as written (CPDFORMERROR)
O2 + Linoleate + Donor-H2 <=> 2 H2O + Linolenate + Acceptor
  RXN-12766.c, rxn23165; MetaCyc RXN-12766; not balanced as written (CPDFORMERROR)
O2 + Linoleate + Donor-H2 <=> 2 H2O + Linolenate + Acceptor
  RXN-12766.d, rxn23166; MetaCyc RXN-12766; not balanced as written (CPDFORMERROR); obsolete duplicate of rxn23165
Malonyl-CoA + Malonyl-acyl-carrierprotein- + a gamma linolenoyl [acp] <=> CO2 + ACP + 3-oxo-dihomo gamma linolenoyl-[acp]
  RXN-12777.c, rxn23172; MetaCyc RXN-12777; not balanced as written (MI:C:-24/H:-33/N:-7/O:-19/P:-3/S:-1|CI:5)
Malonyl-CoA + Malonyl-acyl-carrierprotein- + a gamma linolenoyl [acp] <=> CO2 + ACP + 3-oxo-dihomo gamma linolenoyl-[acp]
  RXN-12777.r, rxn23173; MetaCyc RXN-12777; not balanced as written (MI:C:-24/H:-33/N:-7/O:-19/P:-3/S:-1|CI:5); obsolete duplicate of rxn23172
O2 + Arachidonate + Donor-H2 <=> 2 H2O + Adrenic acid + Acceptor
  RXN-12779.c, rxn23175; MetaCyc RXN-12779; not balanced as written (CPDFORMERROR)
5 H+ + Malonyl-CoA + Linolenate <=> H2O + CoA + CO2 + ETA
  RXN-12793.c, rxn23186; MetaCyc RXN-12793; not balanced as written (CI:-4)
O2 + ETA + Donor-H2 <=> 2 H2O + Acceptor + eicosatetraenoate
  RXN-12794.c, rxn23187; MetaCyc RXN-12794; not balanced as written (CPDFORMERROR)
O2 + Docosapentaenoic acid + Donor-H2 <=> 2 H2O + H+ + Docosahexaenoic acid + Acceptor
  RXN-12797.c, rxn23189; MetaCyc RXN-12797; not balanced as written (CPDFORMERROR)
4-propyl-L-proline + methylthiolincosamide <=> H2O + N-demethyllincomycin
  demethyllincomycin synthase, rxn23200; dG'0 1.2 +/- 0.5 kcal/mol (eQuilibrator); MetaCyc RXN-12851
Resveratrol => Astringin
  RXN-12853.c, rxn23202; MetaCyc RXN-12853; not balanced as written (MI:C:6/H:10/O:6)
5-(L-Alanin-3-yl)-2-hydroxy-cis,cis-muconate 6-semialdehyde <=> H2O + H+ + (4Z)-4-[(2E)-3-carboxylato-3-hydroxyprop-2-en-1-ylidene]-3,4-dihydro-2H-pyrrole-2-carboxylate
  RXN-12854.c, rxn23203; MetaCyc RXN-12854
H+ + (4Z)-4-[(2E)-3-carboxylato-3-hydroxyprop-2-en-1-ylidene]-3,4-dihydro-2H-pyrrole-2-carboxylate => 4-(3-carboxy-3-oxo-propenyl)-2,3-dihydro-1H-pyrrole-2-carboxylate
  RXN-12855.c, rxn23204; MetaCyc RXN-12855
5-(L-Alanin-3-yl)-2-hydroxy-cis,cis-muconate 6-semialdehyde => H2O + H+ + muscaflavin
  RXN-12856.c, rxn23205; MetaCyc RXN-12856
2 H+ + Stizolobinate => 5-(L-Alanin-3-yl)-2-hydroxy-cis,cis-muconate 6-semialdehyde
  RXN-12857.c, rxn23206; MetaCyc RXN-12857; not balanced as written (CI:2)
2 H+ + Stizolobate => 4-(L-Alanin-3-yl)-2-hydroxy-cis,cis-muconate 6-semialdehyde
  RXN-12858.c, rxn23207; MetaCyc RXN-12858; not balanced as written (CI:2)
1,2,3,6-tetradehydro-propylproline => 4-(3-carboxy-3-oxo-propenyl)-2,3-dihydro-1H-pyrrole-2-carboxylate
  RXN-12859.c, rxn23208; MetaCyc RXN-12859; not balanced as written (MI:C:-2/H:1/O:-3|CI:1)
4-propyl-L-proline => 1,2,3,6-tetradehydro-propylproline
  RXN-12860.c, rxn23209; MetaCyc RXN-12860; not balanced as written (MI:C:1/H:6)
dehydroascorbate (bicyclic form) => H+ + 2,3-Dioxo-L-gulonate
  dehydroascorbate hydrolase, rxn23210; MetaCyc RXN-12861
dehydroascorbate (bicyclic form) => H2O + Dehydroascorbate
  RXN-12862.c, rxn23211; MetaCyc RXN-12862
H2O2 + dehydroascorbate (bicyclic form) => 3 H+ + Oxalate + Threonate
  RXN-12863.c, rxn23212; MetaCyc RXN-12863
NADPH + H+ + Selenodiglutathione <=> NADP + GSH + Glutathioselenol
  RXN-12865.c, rxn23213; MetaCyc RXN-12865; Rhea 34927, 34928, 34929, 34930
NADPH + Glutathioselenol <=> NADP + GSH + Selenide
  RXN-12867.c, rxn23215; MetaCyc RXN-12867; Rhea 34931, 34932, 34933, 34934
Glutathioselenol <=> GSH + Selenium
  glutathioselenol hydrolase, rxn23216; MetaCyc RXN-12868
dehydroascorbate (bicyclic form) => 3 H+ + 2,3-cyclic oxalyl theronolactone
  RXN-12869.c, rxn23217; MetaCyc RXN-12869; not balanced as written (CI:2)
2,3-Dioxo-L-gulonate => 2-carboxy-L-xylonolactone
  RXN-12870.c, rxn23218; dG'0 -9.7 +/- 0.5 kcal/mol (eQuilibrator); MetaCyc RXN-12870; Rhea 70323, 70324, 70325, 70326
H2O + 2-carboxy-L-xylonolactone => H+ + 2-carboxy-L-threo-pentonate
  RXN-12871.c, rxn23219; dG'0 -5.9 +/- 0.6 kcal/mol (eQuilibrator); MetaCyc RXN-12871; Rhea 70335, 70336, 70337, 70338
2,3-cyclic oxalyl theronolactone <=> 3,4-cyclic oxalyl theronolactone
  RXN-12872.c, rxn23220; dG'0 0.2 +/- 0.3 kcal/mol (eQuilibrator); MetaCyc RXN-12872
H2O + 3,4-cyclic oxalyl theronolactone => H+ + 4-O-oxalyl-L-threonate
  RXN-12873.c, rxn23221; MetaCyc RXN-12873
H2O + 4-O-oxalyl-L-threonate <=> H+ + Oxalate + Threonate
  RXN-12874.c, rxn23222; MetaCyc RXN-12874
H2O + 4-O-oxalyl-L-threonate <=> H+ + Oxalate + Threonate
  RXN-12874.e, rxn23223; MetaCyc RXN-12874; obsolete duplicate of rxn23222
Threonate => Tartrate
  RXN-12875.c, rxn23224; MetaCyc RXN-12875; not balanced as written (MI:H:-3/O:1|CI:-1)
L-Ascorbate + 2 Cytochromes-C-Oxidized <=> H+ + Dehydroascorbate + 2 Cytochromes-C-Reduced
  RXN-12876.c, rxn23225; MetaCyc RXN-12876
5-keto-4-deoxyuronate => 5-Dehydro-4-deoxy-D-glucuronate
  RXN-12877.c, rxn23226; dG'0 -8.0 +/- 0.7 kcal/mol (eQuilibrator); MetaCyc RXN-12877, RXN-16475
H2O + L-Glutamate + 2 Oxidized-ferredoxins <=> NH3 + 2-Oxoglutarate + 2 H+ + 2 Reduced-ferredoxins
  RXN-12878.c, rxn23227; MetaCyc RXN-12878
2-hydroxy-N-methyl-5-oxoproline => N-Methyl-2-oxoglutaramate
  RXN-12906.c, rxn23237; MetaCyc RXN-12906
H+ + 2-Hydroxy-3-oxoadipate => CO2 + 5-hydroxy-4-oxopentanoate
  RXN-12910.c, rxn23241; dG'0 -3.1 +/- 1.1 kcal/mol (Group contribution); MetaCyc RXN-12910
ATP + Co2-MtmC-Proteins + Donor-H2 <=> ADP + Phosphate + Acceptor + MtmC-Proteins
  [Co(II) methylamine-specific corrinoid protein] reductase, rxn23245; MetaCyc RXN-12915; not balanced as written (CPDFORMERROR)
ATP + Co2-MtbC-Proteins + Donor-H2 <=> ADP + Phosphate + Acceptor + MtbC-Proteins
  [Co(II) dimethylamine-specific corrinoid protein] reductase, rxn23246; MetaCyc RXN-12916; not balanced as written (CPDFORMERROR)
ATP + Co2-MttC-Proteins + Donor-H2 <=> ADP + Phosphate + Acceptor + MttC-Proteins
  [Co(II) trimethylamine-specific corrinoid protein] reductase, rxn23247; MetaCyc RXN-12917; not balanced as written (CPDFORMERROR)
dTDP 1-ester with (6R)-5,6-dihydro-4-hydroxy-6-methyl-5-oxo-2H-pyran <=> dTDP-3,4-dioxo-2,6-dideoxy-D-glucose
  RXN-12943.c, rxn23266; dG'0 0.0 +/- 0.0 kcal/mol (eQuilibrator); MetaCyc RXN-12943
H2O + 2-Methyl-6-solanyl-1,4-benzoquinol => 5 H+ + Nonaprenyl-4-hydroxybenzoate
  RXN-12944.c, rxn23267; MetaCyc RXN-12944; not balanced as written (CI:-4)
2,4-dihydroxyquinoline => 3 H+ + 4-Hydroxy-2-quinolone
  RXN-12952.c, rxn23268; MetaCyc RXN-12951, RXN-12952; not balanced as written (CI:-2)
H2O + coumaryl acetate => Acetate + H+ + p-Coumaryl alcohol
  coumaryl alcohol:acetate esterase, rxn23269; dG'0 -7.3 +/- 0.6 kcal/mol (eQuilibrator); MetaCyc RXN-12954
2,4-dihydroxycinnamoyl-CoA => CoA + Umbelliferone
  RXN-12965.c, rxn23278; MetaCyc RXN-12965; Rhea 57872, 57873, 57874, 57875
gamma-Linolenoyl-CoA + ACP <=> CoA + a gamma linolenoyl [acp]
  RXN-12974.c, rxn23284; MetaCyc RXN-12974; not balanced as written (MI:C:3/H:4/N:1/O:1/R:1|CI:2)
ACP + alpha-Linolenoyl-CoA <=> CoA + a linolenoyl [acp]
  RXN-12992.c, rxn23295; MetaCyc RXN-12992; not balanced as written (CPDFORMERROR)
Malonyl-acyl-carrierprotein- + a linolenoyl [acp] <=> CO2 + ACP + 3-oxo-eicosatrienoyl [acp]
  RXN-12993.c, rxn23296; MetaCyc RXN-12993; not balanced as written (CPDFORMERROR)
ACP + eicosapentaenoyl CoA <=> CoA + EICOSAPENTAENOYL-ACP
  RXN-13006.c, rxn23308; MetaCyc RXN-13006; not balanced as written (MI:C:3/H:4/N:1/O:1/R:1|CI:2)
Malonyl-acyl-carrierprotein- + EICOSAPENTAENOYL-ACP <=> CO2 + ACP + 3-OXO-EICOSAPENTAENOYL-ACP
  RXN-13007.c, rxn23309; MetaCyc RXN-13007
Lipoyl-Protein + PROTEIN-LIPOYLLYSINE <=> Gcv-H + Lipoyl-Protein-N6-lipoyllysine
  lipoyltransferase, rxn23331; MetaCyc RXN-13032; not balanced as written (CPDFORMERROR)
H2O + Oligosaccharide-With-4-deoxy-D-gluc <=> 5-Dehydro-4-deoxy-D-glucuronate
  RXN-13034.c, rxn23333; MetaCyc RXN-13034; not balanced as written (MI:H:-1/O:-1/R:-1)
H+ + 5-keto-4-deoxyuronate + NADH-P-OR-NOP <=> 2-keto-3-deoxygluconate + NAD-P-OR-NOP
  RXN-13040.c, rxn23338; MetaCyc RXN-13040
H2O + 3 CoA + delta2,5-3,4,4-trimethylpimelyl-CoA <=> 3 Acetyl-CoA + H+ + Isobutyryl-CoA
  RXN-13045.c, rxn23344; MetaCyc RXN-13045; not balanced as written (CI:2)
NADPH + H+ + Niacin <=> NADP + 3,6-Dihydronicotinic acid
  nicotinate dehydrogenase, rxn23348; MetaCyc RXN-13057
2 H+ + 3,6-Dihydronicotinic acid => CO2 + 1,2-dihydropyrimidine
  3,6-dihydronicotinate decarboxylase, rxn23349; MetaCyc RXN-13058
1-Methylpyrrolinium + 1,2-dihydropyrimidine <=> 3,6-dihydroxynicotine
  3,6-dihydroxynicotinate synthase, rxn23350; MetaCyc RXN-13059; not balanced as written (MI:+:1/H:-1|CI:-1)
NADP + 3,6-dihydroxynicotine => NADPH + 3 H+ + Nicotine
  nicotine dehydrogenase, rxn23351; MetaCyc RXN-13060; not balanced as written (MI:+:-1/H:2|CI:2)
2 2,3,6-Trihydroxypyridine => 5 H+ + Blue pigment
  RXN-13068.c, rxn23356; MetaCyc RXN-13068; not balanced as written (CI:4)
H+ + 2-Oxoglutaramate => H2O + 2,3,6-Trihydroxypyridine
  6,3-dihydroxy-2-pyridinone hydrolase, rxn23360; MetaCyc RXN-13071
L-Lysine + L-Arginine <=> Ornithine + Homoarginine
  RXN-13073.c, rxn23362; MetaCyc RXN-13073; Rhea 59240, 59241, 59242, 59243
1-butanone, 4-(methylamino)-1-(3-pyridinyl)- => H2O + N-methylmyosmine
  RXN-13077.c, rxn23365; MetaCyc RXN-13077
ATP + L-Lysine + (2R,3R)-3-methylornithine <=> ADP + Phosphate + H+ + (2R,3R)-3-methylornithinyl-N6-lysine
  (2R,3R)-3-methylornithyl-N6-lysine synthase, rxn23366; dG'0 -6.3 +/- 0.6 kcal/mol (eQuilibrator); MetaCyc RXN-13080; Rhea 32763, 32764, 32765, 32766
H2O + 3-Succinoylpyridine + Acceptor <=> 6-Hydroxy-3-succinoylpyridine + Donor-H2
  RXN-13082.c, rxn23368; MetaCyc RXN-13082; not balanced as written (CPDFORMERROR)
ATP + L-Lysine + D-Ornithine <=> ADP + Phosphate + H+ + D-ornithyl-Nepsilon-L-lysine
  D-ornithyl-Nepsilon-L-lysine synthase, rxn23369; MetaCyc RXN-13083
Acceptor + (2R,3R)-3-methylornithinyl-N6-lysine <=> NH3 + (2R,3R)-3-methylglutamyl-5-semialdehyde-N6-lysine + Donor-H2
  (3R)-3-methyl-D-glutamyl-semialdehyde-Nepsilon-L-lysine synthase, rxn23370; MetaCyc RXN-13084; not balanced as written (CPDFORMERROR)
(2R,3R)-3-methylglutamyl-5-semialdehyde-N6-lysine <=> H2O + H+ + Pyrrolysine
  L-pyrrolysine synthase, rxn23371; KEGG R10013; MetaCyc RXN-13085
H2O + O2 + HMF => H2O2 + H+ + 5-hydroxymethylfurfural-2-furoate
  RXN-13090.c, rxn23375; KEGG R10216; MetaCyc RXN-13090
O2 + 5-hydroxymethylfurfural-2-furoate => H2O2 + 5-formyl-2-furoate
  RXN-13091.c, rxn23376; KEGG R10215; MetaCyc RXN-13091
H2O + O2 + 5-formyl-2-furoate => H2O2 + H+ + 2,5-furan dicarboxylate
  RXN-13092.c, rxn23377; KEGG R10214; MetaCyc RXN-13092
H+ + 2,5-furan dicarboxylate <=> CO2 + 2-Furoate
  RXN-13093.c, rxn23378; KEGG R10213; MetaCyc RXN-13093
ATP + CoA + 2-Furoate <=> ADP + 2-Furoyl-CoA + phosphate-group
  RXN-13094.c, rxn23379; MetaCyc RXN-13094; not balanced as written (CI:2)
S-(5-Hydroxy-2-furoyl)-CoA <=> 5-oxo-2-furoyl-CoA
  RXN-13095.c, rxn23380; dG'0 -2.6 +/- 0.4 kcal/mol (eQuilibrator); MetaCyc RXN-13095
H2O + 2 H+ + 5-oxo-2-furoyl-CoA <=> 2-Hydroxyglutaryl-CoA
  RXN-13096.c, rxn23381; MetaCyc RXN-13096; not balanced as written (CI:-2)
2-Hydroxyglutaryl-CoA => 2 H+ + 2-oxoglutaryl-CoA
  RXN-13097.c, rxn23382; dG'0 -7.1 +/- 0.5 kcal/mol (eQuilibrator); MetaCyc RXN-13097; not balanced as written (CI:2)
H2O + 2-oxoglutaryl-CoA => CoA + 2-Oxoglutarate + H+
  RXN-13098.c, rxn23383; dG'0 -6.1 +/- 0.5 kcal/mol (eQuilibrator); KEGG R10210; MetaCyc RXN-13098
H2O + O2 + Furfural => H2O2 + H+ + 2-Furoate
  RXN-13100.c, rxn23385; KEGG R10212; MetaCyc RXN-13100
(3R,4S)-tetrahydrodaidzein + Donor-H2 <=> H2O + Equol + Acceptor
  tetrahydrodaidzein dehydratase, rxn23387; MetaCyc RXN-13102; not balanced as written (CPDFORMERROR)
H+ + CDP-D-xylulose + NADH-P-OR-NOP <=> CDP-D-arabinitol + NAD-P-OR-NOP
  CDP-D-xylulose reductase, rxn23391; MetaCyc RXN-13105
Theophylline => 1,3-dimethylurate
  1,3-dimethylurate synthase, rxn23395; MetaCyc RXN-13113; not balanced as written (MI:O:1)
3-Methylxanthine => 3-methylurate
  3-methylurate synthase, rxn23396; MetaCyc RXN-13114; not balanced as written (MI:O:1)
1-Methylxanthine => 1-Methyluric acid
  1-methylurate synthase, rxn23397; MetaCyc RXN-13115; not balanced as written (MI:O:1)
(2Z,4E)-2-hydroxyhexa-2,4-dienedioate <=> (3E)-2-oxohex-3-enedioate
  RXN-13120.c, rxn23401; dG'0 -3.9 +/- 0.2 kcal/mol (eQuilibrator); MetaCyc RXN-13120, RXN-8529
2-amino-5-carboxymuconate-6-semialdehyde => H2O + H+ + 2,5-pyridinedicarboxylate
  2,5-pyridinedicarboxylate synthase, rxn23416; MetaCyc RXN-13143
2 1,2-Benzoquinone monoimine + Acceptor <=> Isophenoxazine + Donor-H2
  RXN-13160.c, rxn23429; MetaCyc RXN-13160; not balanced as written (CPDFORMERROR)
O2 + S-Adenosyl-L-methionine + L-Glutamate + Gentamicin A2 => S-Adenosyl-homocysteine + 2-Oxoglutarate + H2O2 + H+ + Gentamicin A
  RXN-13233.c, rxn23487; MetaCyc RXN-13233
O2 + L-Glutamate + H+ + Gentamicin X2 => 2-Oxoglutarate + H2O2 + JI-20A
  RXN-13236.c, rxn23490; MetaCyc RXN-13236
JI-20A + 2 Donor-H2 <=> 2 H2O + Gentamicin C1a + 2 Acceptor
  RXN-13237.c, rxn23491; MetaCyc RXN-13237; not balanced as written (CPDFORMERROR)
O2 + L-Glutamate + H+ + G418 => 2-Oxoglutarate + H2O2 + JI-20B
  RXN-13238.c, rxn23492; MetaCyc RXN-13238
JI-20B + 2 Donor-H2 <=> 2 H2O + Gentamicin C2 + 2 Acceptor
  RXN-13239.c, rxn23493; MetaCyc RXN-13239; not balanced as written (CPDFORMERROR)
H2O2 + H+ + Arachidic acid => 2 H2O + CO2 + 1-nonadecene
  fatty acid decarboxylase, rxn23496; MetaCyc RXN-13242
H2O2 + H+ + Long-Chain-Fatty-Acids <=> 2 H2O + CO2 + Terminal-Olefins
  RXN-13243.c, rxn23497; MetaCyc RXN-13243; not balanced as written (MI:C:-10/H:-20)
H2O2 + H+ + ocdca => 2 H2O + CO2 + 1-heptadecene
  RXN-13244.c, rxn23498; MetaCyc RXN-13244
H2O2 + H+ + Palmitate => 2 H2O + CO2 + 1-pentadecene
  palmitate reductase/decarboxylase, rxn23499; MetaCyc RXN-13254
H2O2 + H+ + Oleate => 2 H2O + CO2 + 1,8-heptadecadiene
  oleate reductase/decarboxylase, rxn23500; MetaCyc RXN-13255
H2O2 + H+ + Linoleate => 2 H2O + CO2 + 1,8,11-heptadecatriene
  linoleate reductase/decarboxylase, rxn23501; MetaCyc RXN-13256
H2O2 + H+ + Linolenate => 2 H2O + CO2 + 1,8,11,14-heptadecatetraene
  alpha-linolenate reductase/decarboxylase, rxn23502; MetaCyc RXN-13257
H+ + hentriaconta-3,6,9,12,19,22,25,28-octaene-16-one-15-oate => CO2 + hentriaconta-3,6,9,12,19,22,25,28-octaene-16-one
  RXN-13250.c, rxn23508; MetaCyc RXN-13250, RXN-18571
UDP-2-acetamido-4-dehydro-2,6-dideoxyglucose <=> UDP-2-acetamido-2,6-dideoxy-alpha-D-xylo-4-hexulose
  RXN-13272.c, rxn23519; dG'0 0.0 +/- 0.0 kcal/mol (eQuilibrator); MetaCyc RXN-13272
S-Adenosyl-L-methionine + dimethylbotryococcene <=> S-Adenosyl-homocysteine + H+ + C33 botryococcene
  unknown reaction, rxn23571; MetaCyc RXN-13310
S-Adenosyl-L-methionine + C33 botryococcene <=> S-Adenosyl-homocysteine + H+ + C34-Botryococcenes
  unknown reaction, rxn23572; MetaCyc RXN-13311
2-hydroxy-6-oxo-6-phenyl-2,4-hexadienoate <=> 2,6-Dioxo-6-phenylhexa-3-enoate
  RXN-13319.c, rxn23578; dG'0 -3.9 +/- 0.2 kcal/mol (eQuilibrator); MetaCyc RXN-13319
NH3 + Glyoxalate => H2O + Iminoglycine
  RXN-13329.c, rxn23589; KEGG R10245; MetaCyc RXN-13329; Rhea 33347, 33348, 33349, 33350
2 2-imino-3-(indol-3-yl)propanoate <=> CO2 + NH3 + 2 H+ + protodeoxyviolaceinate
  RXN-13340.c, rxn23601; MetaCyc RXN-13340; not balanced as written (CI:2)
O2 + H+ + violaceinate => H2O + CO2 + 2-indolinone, 3-(2-(5-hydroxyindol-3-yl)-5-oxo-2-pyrrolin-4-ylidene)-
  RXN-13343.c, rxn23604; MetaCyc RXN-13343; Rhea 49732, 49733, 49734, 49735
O2 + H+ + deoxyviolaceinate => H2O + CO2 + deoxyviolacein
  RXN-13345.c, rxn23606; MetaCyc RXN-13345; Rhea 49744, 49745, 49746, 49747
O2 + H+ + protodeoxyviolaceinate => H2O + CO2 + prodeoxyviolacein
  RXN-13346.c, rxn23607; MetaCyc RXN-13346
O2 + H+ + protoviolaceinate => H2O + CO2 + proviolacein
  RXN-13347.c, rxn23608; MetaCyc RXN-13347; Rhea 49756, 49757, 49758, 49759
hn + Retinochromes <=> Metaretinochromes
  RXN-13349.c, rxn23609; MetaCyc RXN-13349; not balanced as written (CPDFORMERROR)
All-trans-retinal-RALBPs + Metaretinochromes <=> 11C-Retinal-RALBPs + Retinochromes
  metaretinochrome:all-trans-retinal-[retinal-binding protein] retinal transferase, rxn23610; MetaCyc RXN-13350, RXN-13353; not balanced as written (CPDFORMERROR)
11C-Retinal-RALBPs + Metarhodopsins-II <=> All-trans-retinal-RALBPs + Rhodopsins
  11-cis-retinal-[retinal-binding protein]:metarhodopsin retinal transferase, rxn23611; MetaCyc RXN-13351, RXN-13352
hn + Metarhodopsins-II <=> Rhodopsins
  RXN-13354.c, rxn23612; MetaCyc RXN-13354
(3R)-11-cis-3-hydroxyretinal + Retinoid-binding-proteins <=> H2O + 3R-11-cis-3-hydroxyretinal-RBPs
  RXN-13356.c, rxn23614; MetaCyc RXN-13356; not balanced as written (CPDFORMERROR)
(3R)-all-trans-3-hydroxyretinal + Retinoid-binding-proteins <=> H2O + 3R-All-trans-3-hydroxyretinal-RBPs
  RXN-13357.c, rxn23615; MetaCyc RXN-13357; not balanced as written (CPDFORMERROR)
11-cis-3-hydroxyretinal-RBPs + Aporhodopsins <=> Retinoid-binding-proteins + Rhodopsins
  RXN-13360.c, rxn23618; MetaCyc RXN-13360; not balanced as written (CPDFORMERROR)
hn + Rhodopsin-Rh1 <=> Metarhodopsin-Rh1
  RXN-13362.c, rxn23620; MetaCyc RXN-13362
Metarhodopsins-II + Retinoid-binding-proteins <=> All-trans-3-hydroxyretinal-RBPs + Apo-Rhodopsin-Rh1
  RXN-13365.c, rxn23622; MetaCyc RXN-13365; not balanced as written (CPDFORMERROR)
5 NADPH + Acetyl-CoA + 3 H+ + 9 Malonyl-CoA + Polyketide-ACP-Proteins <=> 3 H2O + 5 NADP + 10 CoA + 9 CO2 + CPD-14356
  RXN-13383.c, rxn23632; MetaCyc RXN-13383; not balanced as written (CI:10)
H2O + premithramycin B lactone => CO2 + Mithramycin DK
  RXN-13384.c, rxn23633; MetaCyc RXN-13384
CPD-14358 <=> H+ + (4S)-2-acetyl-3,4,8,10,11,12-hexahydroxy-1,4-dihydrotetracen-1-one + Polyketide-ACP-Proteins
  (2S)-2-hydroxy-2-[4,5,7,10-tetrahydroxy-3-(3-oxobutanoyl)anthracen-2-yl]acetate cyclase, rxn23637; MetaCyc RXN-13388
2 NADPH + O2 + 3 H+ + (4S)-2-acetyl-3,4,8,10,11,12-hexahydroxy-1,4-dihydrotetracen-1-one => H2O + 2 NADP + 4-demethylpremithracinone
  (4S)-2-acetyl-3,4,8,10,11,12-hexahydroxy-1,4-dihydrotetracen-1-one monooxygenase, rxn23638; MetaCyc RXN-13389
Acetoacetate + CPD-14357 <=> CO2 + 1-[4,5,7,10-tetrahydroxy-3-(3-oxobutanoyl)anthracen-2-yl]pentane-1,2,4-trione + Polyketide-ACP-Proteins
  RXN-13391.c, rxn23640; MetaCyc RXN-13391
O2 + H+ + 1-[4,5,7,10-tetrahydroxy-3-(3-oxobutanoyl)anthracen-2-yl]pentane-1,2,4-trione => H2O + premithramycinone G
  RXN-13393.c, rxn23642; MetaCyc RXN-13393
Dehydrospermidine + Protein-L-lysine <=> 1,3-Propanediamine + N-4-aminobutylidene-enzyme-lysine
  RXN-13415.c, rxn23657; MetaCyc RXN-13415
EIF5A-LYSINE + N-4-aminobutylidene-enzyme-lysine <=> N-4-aminobutylidene-eIF5A-lysine + Protein-L-lysine
  RXN-13416.c, rxn23658; MetaCyc RXN-13416
NADH + H+ + N-4-aminobutylidene-eIF5A-lysine <=> NAD + CPD-9973
  RXN-13417.c, rxn23659; MetaCyc RXN-13417
O2 + beta-Carotene + Donor-H2 <=> H2O + Acceptor + beta-carotene 15,15' epoxide
  RXN-13420.c, rxn23661; MetaCyc RXN-13420; not balanced as written (CPDFORMERROR)
H2O + beta-carotene 15,15' epoxide <=> 15,15'-dihydroxy-beta-carotene
  RXN-13421.c, rxn23662; dG'0 3.8 +/- 0.7 kcal/mol (eQuilibrator); KEGG R10084; MetaCyc RXN-13421
Acceptor + 15,15'-dihydroxy-beta-carotene <=> 2 Retinal + Donor-H2
  RXN-13422.c, rxn23663; MetaCyc RXN-13422; not balanced as written (CPDFORMERROR)
H2O + Ethyl_oleate => H+ + Ethanol + Oleate
  oleate ethyl ester synthase, rxn23664; dG'0 -5.4 +/- 0.7 kcal/mol (eQuilibrator); MetaCyc RXN-13423; Rhea 50136, 50137, 50138, 50139
Ethanol + Cocaine <=> Methanol + Cocaethylene
  cocaine:ethanol transesterase, rxn23666; MetaCyc RXN-13425
3-Hexenal <=> Leaf aldehyde
  RXN-1346.c, rxn23668; dG'0 -0.3 +/- 0.4 kcal/mol (eQuilibrator); MetaCyc RXN-1346
Acetate + indol <=> 2 H+ + Indoleacetate
  RXN-1408.c, rxn23703; MetaCyc RXN-1408; not balanced as written (CI:2)
2 NADPH + O2 + L-Cysteine + 3-Indoleacetaldoxime => 2 H2O + 2 NADP + S-(Indolylmethylthiohydroximoyl)-L-cysteine
  RXN-1441.c, rxn23704; MetaCyc RXN-1441; not balanced as written (CI:2)
H2O + Glucobrassicin <=> H+ + beta-D-Glucose + indol-3-ylacetothiohydroxamate-O-sulfonate
  RXN-1444.c, rxn23706; MetaCyc RXN-1444
2 Cianidanol => 2 H+ + 2,3-trans-proanthocyanidin
  RXN-1485.c, rxn23707; dG'0 -9.7 +/- 0.6 kcal/mol (eQuilibrator); MetaCyc RXN-1485; not balanced as written (CI:2)
CPD-409 <=> CPD-504
  RXN-1603.c, rxn23712; MetaCyc RXN-1603
H+ + 6 Glycolate => 4 H2O + 2 CO2 + Acetate + 2 Succinate
  RXN-1744.c, rxn23730; MetaCyc RXN-1744
2 H2O + GDP-L-galactose => Phosphate + 2 H+ + GMP + beta-L-galactose
  RXN-1883.c, rxn23753; MetaCyc RXN-1883
Protocatechuate + 5-Methyltetrahydrofolate => Tetrahydrofolate + Vanillate
  RXN-2.c, rxn23757; KEGG R10136; MetaCyc RXN-2; Rhea 52276, 52277, 52278, 52279; also called vanillate:tetrahydrofolate N-methyltransferase
NADP + Hydroxycinnamoyl-CoA <=> NADPH + H+ + Benzoyl acetyl-CoA
  RXN-2003.c, rxn23758; dG'0 6.4 +/- 0.3 kcal/mol (eQuilibrator); MetaCyc RXN-2003
H2O + Benzoyl-CoA => CoA + H+ + Benzoate
  RXN-2005.c, rxn23759; dG'0 -7.0 +/- 0.4 kcal/mol (eQuilibrator); MetaCyc RXN-2005
H2O + Benzoyl-CoA => CoA + H+ + Benzoate
  RXN-2005.x, rxn23760; dG'0 -7.0 +/- 0.4 kcal/mol (eQuilibrator); MetaCyc RXN-2005; obsolete duplicate of rxn23759, rxn33321, rxn33322
NADPH + O2 + H+ + Benzoyl-CoA => H2O + NADP + 2-hydroxybenzoyl-CoA
  RXN-2008.c, rxn23762; MetaCyc RXN-2008
(-)-Maackiain <=> (+)-Maackiain
  RXN-2054.c, rxn23766; dG'0 0.0 +/- 0.0 kcal/mol (eQuilibrator); MetaCyc RXN-2054
Glucobrassicin => Neoglucobrassicin
  RXN-2161.c, rxn23774; MetaCyc RXN-2161; not balanced as written (MI:C:1/H:2/O:1)
4-Hydroxyglucobrassicin => Glucobrassicin
  RXN-2162.c, rxn23775; MetaCyc RXN-2162; not balanced as written (MI:O:1)
4-Hydroxyglucobrassicin => 4-Methoxyglucobrassicin
  RXN-2163.c, rxn23776; MetaCyc RXN-2163; not balanced as written (MI:C:1/H:2)
2 NADPH + O2 + L-Cysteine + 4-Methylthiobutanaldoxime => 2 H2O + 2 NADP + S-(4-methylthiobutylhydroximoyl)-L-cysteine
  RXN-2207.c, rxn23782; MetaCyc RXN-2207; not balanced as written (CI:2)
Glucoiberverin <=> Glucoiberin
  RXN-2221.c, rxn23784; MetaCyc RXN-2221; not balanced as written (MI:O:1)
O2 + Glucoiberin => H+ + Sinigrin + methanesulfonate
  RXN-2222.c, rxn23785; MetaCyc RXN-2222
Glucoiberin <=> 3-hydroxypropyl-glucosinolate
  RXN-2223.c, rxn23786; MetaCyc RXN-2223; not balanced as written (MI:C:-1/H:-2/S:-1)
Benzoyl-CoA + 3-hydroxypropyl-glucosinolate <=> CoA + 3-benzoyloxypropyl-glucosinolate
  RXN-2224.c, rxn23787; dG'0 -1.3 +/- 0.6 kcal/mol (eQuilibrator); MetaCyc RXN-2224
3,4-Didehydroadipyl-CoA <=> trans-2,3-dehydroadipyl-coA
  RXN-2424.c, rxn23788; dG'0 -0.0 +/- 0.0 kcal/mol (eQuilibrator); MetaCyc RXN-2424
H2O + trans-2,3-dehydroadipyl-coA <=> (3S)-3-Hydroxyadipyl-CoA
  RXN-2425.c, rxn23789; dG'0 -0.6 +/- 0.4 kcal/mol (eQuilibrator); MetaCyc RXN-2425
H2O + 3,6-lactone of 3-hydroxyadinyl-CoA => H+ + (3S)-3-Hydroxyadipyl-CoA
  RXN-2441.c, rxn23790; MetaCyc RXN-2441
3 H+ + Canaline => NH3 + L-Homoserine
  RXN-25.c, rxn23792; MetaCyc RXN-25; not balanced as written (CI:2)
H2O + NAD + 1-Hydro-1,1a-dihydroxy-9-fluorenone => NADH + 2 H+ + 2,3-Dihydroxy-2'-carboxybiphenyl
  RXN-2502.c, rxn23793; MetaCyc RXN-2502
O2 + 2,3-Dihydroxy-2'-carboxybiphenyl => H+ + 2-hydroxy-6-(2-carboxyphenyl)-6-oxo-2,4-hexadienoate
  RXN-2505.c, rxn23794; MetaCyc RXN-2505
H2O + 2-hydroxy-6-(2-carboxyphenyl)-6-oxo-2,4-hexadienoate => H+ + Oxopent-4-enoate + Phthalate
  RXN-2506.c, rxn23795; dG'0 -12.3 +/- 0.6 kcal/mol (eQuilibrator); MetaCyc RXN-2506
2-Methyl-6-phytylquinol => delta-Tocopherol
  RXN-2561.d, rxn23799; KEGG R07503; MetaCyc RXN-2561; Rhea 37987, 37988, 37989, 37990; also called delta-tocopherol lyase (decyclizing); obsolete duplicate of rxn07334
Glyceraldehyde3-phosphate => D-Ribulose5-phosphate
  RXN-2785.c, rxn23807; dG'0 -33.5 +/- 1.6 kcal/mol (dGPredictor); MetaCyc RXN-2785; not balanced as written (MI:C:2/H:4/O:2)
2 H2O + Acetyl-CoA => CoA + Glyoxalate + 5 H+
  RXN-2802.c, rxn23808; dG'0 -19.7 +/- 1.7 kcal/mol (dGPredictor); MetaCyc RXN-2802; not balanced as written (CI:4)